MNXR196721: reaction in the MetaNetX namespace

Reaction: mithramycin DK (MNXM12270) + CO2 (MNXM13) = premithramycin B-lactone (MNXM1372607) + H2O (WATER)
Mass and charge balanced.
Compounds:
- mithramycin DK (MNXM12270; chebi:81906), C52H74O24, charge 0, SMILES CO[C@H](C(=O)[C@@H](O)C(C)=O)[C@@H]1CC2=CC3=CC(O[C@H]4C[C@@H](O[C@H]5C[C@@H](O)[C@H](O)[C@@H](C)O5)[C@H](O)[C@@H](C)O4)=C(C)C(O)=C3C(O)=C2C(=O)[C@H]1O[C@H]1C[C@@H](O[C@H]2C[C@@H](O[C@H]3C[C@](C)(O)[C@H](O)[C@@H](C)O3)[C@@H](O)[C@@H](C)O2)[C@H](O)[C@@H](C)O1
- CO2 (MNXM13; chebi:16526), CO2, charge 0, SMILES O=C=O
- premithramycin B-lactone (MNXM1372607; chebi:234383), C53H72O25, charge 0, SMILES CO[C@@H]1C(O)=C(C(C)=O)OC(=O)[C@@]2(O[C@H]3C[C@@H](O[C@H]4C[C@@H](O[C@H]5C[C@](C)(O)[C@H](O)[C@@H](C)O5)[C@@H](O)[C@@H](C)O4)[C@H](O)[C@@H](C)O3)C(=O)C3=C(O)C4=C(O)C(C)=C(O[C@H]5C[C@@H](O[C@H]6C[C@@H](O)[C@H](O)[C@@H](C)O6)[C@H](O)[C@@H](C)O5)C=C4C=C3C[C@@H]12
- H2O (WATER; mnx:WATER), H2O, charge 0, SMILES [H]O[H]

The same reaction in each source database:
- MetaCyc RXN-13384: premithramycin B lactone + H2O => mithramycin DK + CO2
